IL1R2 (Homo sapiens): relations recorded in Comparative Toxicogenomics Database
Gene-to-gene relations here were derived automatically, often by joining two papers through a shared chemical. They need not mean that one gene acts on the other.

IL1R2 has its expression controlled by IL6 [PMID 18316168]; MT1A [PMID 18316168]; PPARA [PMID 19710929]; SOD2 [PMID 21045076].
IL1R2 is affected by 17beta-estradiol [PMID 12469912, 19693291, 22217510, 23019147]; 2,2',4,4',5,5'-hexachlorobiphenyl [PMID 23146750]; 2,3,7,8-tetrachlorodibenzodioxine [PMID 11489354, 16120747, 17035482, 20106945, 21041162, 21632981 and 3 more]; 3,3',5,5'-tetrabromobisphenol A [PMID 25461914]; 5-aza-2'-deoxycytidine [PMID 21095227]; Arsenic Trioxide [PMID 21461292]; CGP 52608 [PMID 28238834]; Lactic Acid [PMID 30851411]; N-nitrosodiethylamine [PMID 21527772]; Selenium [PMID 21481475]; Zinc deficiency [PMID 18316168]; aflatoxin B1 [PMID 21641981]; amphotericin B [PMID 28534445]; aripiprazole [PMID 31476115]; arsenite(3-) [PMID 22959463]; benzene [PMID 19162166]; benzo[a]pyrene [PMID 20106945, 21569818, 21632981, 22316170, 27901495, 32234424]; benzyl bromide [PMID 20713136]; beta-naphthoflavone [PMID 32151702]; bis(2-chloroethyl) sulfide [PMID 25102026, 31515601]; cadmium atom [PMID 21481475]; calcitriol [PMID 26485663]; cobalt dichloride [PMID 19376846]; cyclosporin A [PMID 20106945, 25562108]; cylindrospermopsin [PMID 24921660].
IL1R2 is affected by dexamethasone [PMID 21041162, 31515601]; dicrotophos [PMID 28302478]; dimethylarsinous acid [PMID 16507463]; erlotinib hydrochloride [PMID 27738319]; ethyl methanesulfonate [PMID 23649840]; eugenol [PMID 20713136, 30806763]; farnesol [PMID 30806763]; folic acid [PMID 21867686]; formaldehyde [PMID 23649840]; genistein [PMID 23019147]; geraniol [PMID 30806763]; glutaraldehyde [PMID 20713136]; hydrogen peroxide [PMID 20044591]; isotretinoin [PMID 20436886]; lipopolysaccharide [PMID 21045076, 31059760]; methotrexate [PMID 17400583, 21678067]; methyl methanesulfonate [PMID 23649840]; methylarsonous acid [PMID 16507463]; nickel atom [PMID 25583101]; nickel sulfate [PMID 16166746, 16780908]; norethisterone acetate [PMID 22217510]; ochratoxin A [PMID 22124623]; ozone [PMID 14754758, 17460151, 23033980, 26035830, 28623178, 31476115 and 1 more]; paracetamol [PMID 19784758, 29067470, 31059760, 33387578]; phenobarbital [PMID 19159669].
IL1R2 is affected by phorbol 13-acetate 12-myristate [PMID 21045076]; pirinixic acid [PMID 19710929]; quercetin [PMID 21632981]; resorcinol [PMID 30806763]; silicon dioxide [PMID 25895662]; sodium arsenite [PMID 12760830, 16507463]; sodium dodecyl sulfate [PMID 30806763]; troglitazone [PMID 21515302, 25572481]; urethane [PMID 28818685]; valproic acid [PMID 28001369, 29154799]; zoledronic acid [PMID 24714768].
IL1R2 is in a complex with RORA.